Decrease, Intracellular pH
Key event 867, AOP-Wiki

Level of organisation: Cellular
Cell type: eukaryotic cell
Component: process regulation of intracellular pH (GO:0051453), action decreased
Downstream events: Increase, Cytotoxicity
Taxa (evidence): Rattus sp. ABTC 42503 (high), mouse (high), human (moderate)

Part of:
- Intracellular Acidification Induced Olfactory Epithelial Injury Leading to Site of Contact Nasal Tumors (AOP 136, as molecular initiating event)

How it works:
Cells regulate proton concentrations within a narrow range with intracellular buffers and plasma membrane-bound transportors such as the Na+/H+ antiportor, and others such as the vacuolar proton pump[1]. Increased production or reduced buffering of protons can exceed homeostatic control mechanisms and cause intracellular acidification.

How it is measured or detected:
Intracellular pH can be measured in vitro using membrane permeable pH sensitive dyes, [2] and in vivo using ratiometric NIR fluorescent probes[3]. pH change can be measured using pH sensitive dyes distributed to the intracellular space, as was done in liver cells and nasal tissue and oral cavity epithelia[4].

Taxonomic applicability:
All cells regulate intracellular pH and produce protons as a normal byproduct of metabolism.

References:
- ↑ Izumi, Torigoe, Ishiguchi, Uramoto, Yoshida, Tanabe, Ise, Murakami, Yoshida, Nomoto and Kohno (2003). Cellular pH regulators: potentially promising molecular targets for cancer chemotherapy. Cancer Treat Rev. 29: 541-549
- ↑ Bogdanffy (2002). Vinyl acetate-induced intracellular acidification: implications for risk assessment. Toxicol Sci. 66: 320-326, Lantz, Orozco and Bogdanffy (2003). Vinyl acetate decreases intracellular pH in rat nasal epithelial cells. Toxicol Sci. 75: 423-431, Nakamoto, Wagner, Melvin and Bogdanffy (2005). Vinyl acetate induces intracellular acidification in mouse oral buccal epithelial cells. Toxicol Lett. 158: 116-121
- ↑ Li, Wang, Yang, Zhao, Yuan, Zheng and Yang (2015). Hemicyanine-based high resolution ratiometric near-infrared fluorescent probe for monitoring pH changes in vivo. Anal Chem. 87: 2495-2503
- ↑ Bogdanffy (2002). Vinyl acetate-induced intracellular acidification: implications for risk assessment. Toxicol Sci. 66: 320-326, Lantz, Orozco and Bogdanffy (2003). Vinyl acetate decreases intracellular pH in rat nasal epithelial cells. Toxicol Sci. 75: 423-431, Nakamoto, Wagner, Melvin and Bogdanffy (2005). Vinyl acetate induces intracellular acidification in mouse oral buccal epithelial cells. Toxicol Lett. 158: 116-121
- ↑ Bogdanffy (2002). Vinyl acetate-induced intracellular acidification: implications for risk assessment. Toxicol Sci. 66: 320-326
- ↑ Lantz, Orozco and Bogdanffy (2003). Vinyl acetate decreases intracellular pH in rat nasal epithelial cells. Toxicol Sci. 75: 423-431, Nakamoto, Wagner, Melvin and Bogdanffy (2005). Vinyl acetate induces intracellular acidification in mouse oral buccal epithelial cells. Toxicol Lett. 158: 116-121
- ↑ Simon, Filser and Bolt (1985). Metabolism and pharmacokinetics of vinyl acetate. Arch Toxicol. 57: 191-195, Bogdanffy and Taylor (1993). Kinetics of nasal carboxylesterase-mediated metabolism of vinyl acetate. Drug Metabolism and Disposition. 21: 1107-1111, Bogdanffy, Sarangapani, Kimbell, Frame and Plowchalk (1998). Analysis of vinyl acetate metabolism in rat and human nasal tissues by an in vitro gas uptake technique. Toxicological Sciences. 46: 235-246, Bogdanffy, Manning and Sarangapani (1999). High-affinity nasal extraction of vinyl acetate vapor is carboxylesterase dependent. Inhal Toxicol. 11: 927-941, Morris, Symanowicz and Sarangapani (2002). Regional distribution and kinetics of vinyl acetate hydrolysis in the oral cavity of the rat and mouse. Toxicol Lett. 126: 31-39